Pathway: gluconeogenesis
Organism: Taenia solium (Pork tapeworm)

Class: Carbohydrate biosynthesis

Member: Triosephosphate isomerase, UniProt Q9GTX8, EC 5.3.1.1
  D-glyceraldehyde 3-phosphate = dihydroxyacetone phosphate [RHEA:18585]
  Location: Cytoplasm
